Curated chemical-gene interactions, Comparative Toxicogenomics Database
Organism: Mus musculus

The compound binds to protein:
- Gabra3 (PMID 10698677)

Compound: 1-(4-ethynylphenyl)-4-propyl-2,6,7-trioxabicyclo(2.2.2)octane (MeSH C091518)
